Transport in Synechocystis sp. PCC 6803
Subsystem of iJN678, a genome-scale metabolic model of Synechocystis sp. PCC 6803. It holds 109 reactions and 94 genes.

1. O2 transport via diffusion (periplasm)
   O2 [periplasm] ⇌ O2 [cytosol]
   MetaNetX MNXR102090

2. O2 transport (diffusion), lumen
   O2 [thylakoid] ⇌ O2 [cytosol]
   MetaNetX MNXR102090

3. Glucose transport via diffusion (extracellular to periplasm)
   D-Glucose [extracellular space] ⇌ D-Glucose [periplasm]
   MetaNetX MNXR100188

4. D-glucose transport in via proton symport (periplasm)
   D-Glucose [periplasm] + H+ [periplasm] ⇌ D-Glucose [cytosol] + H+ [cytosol]
   Genes: glcP
   MetaNetX MNXR100238

5. D-fructose transport via diffusion (extracellular to periplasm)
   D-Fructose [extracellular space] ⇌ D-Fructose [periplasm]
   MetaNetX MNXR99663

6. D-fructose transport in via proton symport (periplasm)
   D-Fructose [periplasm] + H+ [periplasm] → D-Fructose [cytosol] + H+ [cytosol]
   Genes: glcP
   MetaNetX MNXR99664

7. L-glutamate transport via diffusion (extracellular to periplasm)
   L-Glutamate [extracellular space] ⇌ L-Glutamate [periplasm]
   MetaNetX MNXR100301

8. Na+/glutamate symport (periplasm)
   L-Glutamate [periplasm] + Sodium [periplasm] → L-Glutamate [cytosol] + Sodium [cytosol]
   Genes: gltS
   Rhea 29034, 29033; MetaNetX MNXR100285

9. L-glutamate transport via proton symport, reversible (periplasm)
   L-Glutamate [periplasm] + H+ [periplasm] → L-Glutamate [cytosol] + H+ [cytosol]
   Genes: sll1102 and sll1103 and glnH
   MetaNetX MNXR100300

10. Bicarbonate transport via diffusion (extracellular to periplasm)
   Bicarbonate [extracellular space] ⇌ Bicarbonate [periplasm]
   Rhea 28697, 28698; MetaNetX MNXR100484

11. Bicarbonate transport (Na/HCO3 cotransport periplasme)
   Bicarbonate [periplasm] + Sodium [periplasm] → Bicarbonate [cytosol] + Sodium [cytosol]
   Genes: slr1512 or sll0834
   MetaNetX MNXR100485

12. Bicarbonate transport via ABC system (periplasm)
   ATP [cytosol] + H2O [cytosol] + Bicarbonate [periplasm] → ADP [cytosol] + H+ [cytosol] + Bicarbonate [cytosol] + Phosphate [cytosol]
   Genes: cmpA and cmpB and nrtC and nrtD
   MetaNetX MNXR96227

13. CO2 transport via diffusion (extracellular to periplasm)
   CO2 [extracellular space] ⇌ CO2 [periplasm]
   MetaNetX MNXR96810

14. CO2 transporter via diffusion (periplasm)
   CO2 [cytosol] → CO2 [periplasm]
   MetaNetX MNXR96810

15. L-alanine transport via diffusion (extracellular to periplasm)
   L-Alanine [extracellular space] ⇌ L-Alanine [periplasm]
   MetaNetX MNXR95706

16. L-alanine transport via ABC system (periplasm)
   L-Alanine [periplasm] + ATP [cytosol] + H2O [cytosol] → ADP [cytosol] + L-Alanine [cytosol] + H+ [cytosol] + Phosphate [cytosol]
   Genes: natB and sll0146 and livH and natA and livF
   MetaNetX MNXR95703

17. L-arginine transport via diffusion (extracellular to periplasm)
   L-Arginine [extracellular space] ⇌ L-Arginine [periplasm]
   Rhea 32145, 32143; MetaNetX MNXR95951

18. L-arginine transport via ABC system (periplasm), EC 3.6.3.21
   L-Arginine [periplasm] + ATP [cytosol] + H2O [cytosol] → ADP [cytosol] + L-Arginine [cytosol] + H+ [cytosol] + Phosphate [cytosol]
   Genes: slr1735 and glnH_glnP
   Rhea 29880, 29882; MetaNetX MNXR95952

19. Glycine transport via diffusion (extracellular to periplasm)
   Glycine [extracellular space] ⇌ Glycine [periplasm]
   MetaNetX MNXR100371

20. Glycine transport via ABC system
   ATP [cytosol] + Glycine [periplasm] + H2O [cytosol] → ADP [cytosol] + Glycine [cytosol] + H+ [cytosol] + Phosphate [cytosol]
   Genes: natB and sll0146 and livH and natA and livF
   MetaNetX MNXR100367

21. L-glutamine transport via diffusion (extracellular to periplasm)
   L-Glutamine [extracellular space] ⇌ L-Glutamine [periplasm]
   MetaNetX MNXR100259

22. L-glutamine transport via ABC system (periplasm), EC 3.6.3.21
   ATP [cytosol] + L-Glutamine [periplasm] + H2O [cytosol] → ADP [cytosol] + L-Glutamine [cytosol] + H+ [cytosol] + Phosphate [cytosol]
   Genes: (natB and sll0146 and livH and natA and livF) or (slr1735 and glnH_glnP)
   Rhea 29895, 29897; MetaNetX MNXR100258

23. L-histidine transport via diffusion (extracellular to periplasm)
   L-Histidine [extracellular space] ⇌ L-Histidine [periplasm]
   MetaNetX MNXR100649

24. L-histidine transport via ABC system (periplasm), EC 3.6.3.21
   ATP [cytosol] + H2O [cytosol] + L-Histidine [periplasm] → ADP [cytosol] + H+ [cytosol] + L-Histidine [cytosol] + Phosphate [cytosol]
   Genes: (natB and sll0146 and livH and natA and livF) or (slr1735 and glnH_glnP)
   Rhea 29893, 29894; MetaNetX MNXR100644

25. L-leucine transport via diffusion (extracellular to periplasm)
   L-Leucine [extracellular space] ⇌ L-Leucine [periplasm]
   MetaNetX MNXR101057

26. L-leucine transport via ABC system (periplasm)
   ATP [cytosol] + H2O [cytosol] + L-Leucine [periplasm] → ADP [cytosol] + H+ [cytosol] + L-Leucine [cytosol] + Phosphate [cytosol]
   Genes: natB and sll0146 and livH and natA and livF
   Rhea 29810, 29808; MetaNetX MNXR101054

27. L-lysine transport via diffusion (extracellular to periplasm)
   L-Lysine [extracellular space] ⇌ L-Lysine [periplasm]
   MetaNetX MNXR101269

28. L-lysine transport via ABC system (periplasm), EC 3.6.3.21
   ATP [cytosol] + H2O [cytosol] + L-Lysine [periplasm] → ADP [cytosol] + H+ [cytosol] + L-Lysine [cytosol] + Phosphate [cytosol]
   Genes: slr1735 and glnH_glnP
   Rhea 29887, 29888; MetaNetX MNXR101265

29. L-proline transport via diffusion (extracellular to periplasm)
   L-Proline [extracellular space] ⇌ L-Proline [periplasm]
   MetaNetX MNXR103213

30. L-proline transport via ABC system (periplasm)
   ATP [cytosol] + H2O [cytosol] + L-Proline [periplasm] → ADP [cytosol] + H+ [cytosol] + Phosphate [cytosol] + L-Proline [cytosol]
   Genes: natB and sll0146 and livH and natA and livF
   Rhea 29816, 29817; MetaNetX MNXR103210

31. L-serine transport via diffusion (extracellular to periplasm)
   L-Serine [extracellular space] ⇌ L-Serine [periplasm]
   Rhea 35033, 35034; MetaNetX MNXR104354

32. L-serine transport via ABC system (periplasm)
   ATP [cytosol] + H2O [cytosol] + L-Serine [periplasm] → ADP [cytosol] + H+ [cytosol] + Phosphate [cytosol] + L-Serine [cytosol]
   Genes: natB and sll0146 and livH and natA and livF
   MetaNetX MNXR104351

33. Nitrate transport via diffusion (extracellular to periplasm)
   Nitrate [extracellular space] ⇌ Nitrate [periplasm]
   Rhea 34924, 34926; MetaNetX MNXR101992

34. Nitrate transport via ABC system (periplasm), EC 3.6.3.26
   ATP [cytosol] + H2O [cytosol] + Nitrate [periplasm] → ADP [cytosol] + H+ [cytosol] + Nitrate [cytosol] + Phosphate [cytosol]
   Genes: nrtA and nrtC and nrtD
   Rhea 13182, 13183; MetaNetX MNXR101991

35. Urea transport via diffusion (extracellular to periplasm)
   Urea [extracellular space] ⇌ Urea [periplasm]
   Rhea 32802, 32799; MetaNetX MNXR105156

36. Urea transport via ABC system (periplasm)
   ATP [cytosol] + H2O [cytosol] + Urea [periplasm] → ADP [cytosol] + H+ [cytosol] + Phosphate [cytosol] + Urea [cytosol]
   Genes: amiC and livH and slr1201 and livG and braG_or_livF
   Rhea 32804, 32805; MetaNetX MNXR105155

37. Ammonia transport via diffusion (extracellular to periplasm)
   Ammonium [extracellular space] ⇌ Ammonium [periplasm]
   Rhea 28749, 28748; MetaNetX MNXR101950

38. Potassium transport via diffusion (extracellular to periplasm)
   Potassium [extracellular space] ⇌ Potassium [periplasm]
   Rhea 29463, 29464; MetaNetX MNXR100950

39. Potassium transport in via proton symport (periplasm)
   H+ [periplasm] + Potassium [periplasm] → H+ [cytosol] + Potassium [cytosol]
   Genes: sll0493 and ntpJ and slr1508
   Rhea 28490, 28493; MetaNetX MNXR100951

40. Sulfate transport via diffusion (extracellular to periplasm)
   Sulfate [extracellular space] ⇌ Sulfate [periplasm]
   Rhea 34983, 34984; MetaNetX MNXR104469

41. Sulfate transport via ABC system (periplasm), EC 3.6.3.25
   ATP [cytosol] + H2O [cytosol] + Sulfate [periplasm] → ADP [cytosol] + H+ [cytosol] + Phosphate [cytosol] + Sulfate [cytosol]
   Genes: sbpA and cysT and cysW and cysA
   Rhea 10192, 10193; MetaNetX MNXR104655

42. Phosphate transport via diffusion (extracellular to periplasm)
   Phosphate [extracellular space] ⇌ Phosphate [periplasm]
   Rhea 32824, 32826; MetaNetX MNXR102871

43. Molybdate transport via diffusion (extracellular to periplasm)
   Molybdate [extracellular space] ⇌ Molybdate [periplasm]
   Rhea 34909, 34907; MetaNetX MNXR101690

44. Molybdate transport via ABC system (periplasm), EC 3.6.3.29
   ATP [cytosol] + H2O [cytosol] + Molybdate [periplasm] → ADP [cytosol] + H+ [cytosol] + Molybdate [cytosol] + Phosphate [cytosol]
   Genes: modA and sll0739
   Rhea 22020, 22023; MetaNetX MNXR101689

45. Iron (III) transport via diffusion (extracellular to periplasm)
   Iron (Fe3+) [extracellular space] ⇌ Iron (Fe3+) [periplasm]
   Rhea 34973, 34972; MetaNetX MNXR99522

46. Iron (III) transport via ABC system (periplasm to cytoplasm), EC 3.6.3.30
   ATP [cytosol] + Iron (Fe3+) [periplasm] + H2O [cytosol] → ADP [cytosol] + Iron (Fe3+) [cytosol] + H+ [cytosol] + Phosphate [cytosol]
   Genes: (sufA and hitB and sll1878) or (slr0513 and hitB and sll1878)
   Rhea 12335, 12332; MetaNetX MNXR99525

47. Iron (II) transport via diffusion (extracellular to periplasm)
   Fe2+ [extracellular space] ⇌ Fe2+ [periplasm]
   Rhea 28488, 28487; MetaNetX MNXR99505

48. Iron (II) transport via ABC system (periplasm)
   ATP [cytosol] + Fe2+ [periplasm] + H2O [cytosol] → ADP [cytosol] + Fe2+ [cytosol] + H+ [cytosol] + Phosphate [cytosol]
   Genes: sll1392
   MetaNetX MNXR99504

49. Sodium transport via diffusion (extracellular to periplasm)
   Sodium [extracellular space] ⇌ Sodium [periplasm]
   Rhea 34963, 34966; MetaNetX MNXR101804

50. Manganese (Mn+2) transport via diffusion (extracellular to periplasm)
   Manganese [extracellular space] ⇌ Manganese [periplasm]
   Rhea 28702, 28699; MetaNetX MNXR101670

51. Manganese (Mn+2) transport in via proton symport (periplasm)
   H+ [periplasm] + Manganese [periplasm] → H+ [cytosol] + Manganese [cytosol]
   Genes: mntA and mntB and mntC
   Rhea 29007, 29010; MetaNetX MNXR101681

52. Magnesium (Mg+2) transport via diffusion (extracellular to periplasm)
   Magnesium [extracellular space] ⇌ Magnesium [periplasm]
   Rhea 29827, 29828; MetaNetX MNXR101507

53. Magnesium (Mg+2) ABC transporter (ubtake, periplasm), EC 3.6.3.2
   ATP [cytosol] + H2O [cytosol] + Magnesium [periplasm] → ADP [cytosol] + H+ [cytosol] + Magnesium [cytosol] + Phosphate [cytosol]
   Genes: mgtC or mgtE
   Rhea 10261, 10262; MetaNetX MNXR101505

54. Oxygen transport via diffusion (extracellular to periplasm)
   O2 [extracellular space] ⇌ O2 [periplasm]
   MetaNetX MNXR102090

55. H2O transport via diffusion (extracellular to periplasm)
   H2O [extracellular space] ⇌ H2O [periplasm]
   Rhea 29668, 29669; MetaNetX MNXR98641

56. Putrescine transport via diffusion (extracellular to periplasm)
   Putrescine [extracellular space] ⇌ Putrescine [periplasm]
   MetaNetX MNXR103339

57. Putrescine transport via ABC system (periplasm), EC 3.6.3.31
   ATP [cytosol] + H2O [cytosol] + Putrescine [periplasm] → ADP [cytosol] + H+ [cytosol] + Phosphate [cytosol] + Putrescine [cytosol]
   Rhea 29998, 29996; MetaNetX MNXR103338

58. Putrescine transport in via proton symport
   H+ [periplasm] + Putrescine [periplasm] → H+ [cytosol] + Putrescine [cytosol]
   Rhea 28891, 28892; MetaNetX MNXR103340

59. Spermidine transport via diffusion (extracellular to periplasm)
   Spermidine [extracellular space] ⇌ Spermidine [periplasm]
   Rhea 35040, 35039; MetaNetX MNXR104495

60. Spermidine transport via ABC system (periplasm), EC 3.6.3.31
   ATP [cytosol] + H2O [cytosol] + Spermidine [periplasm] → ADP [cytosol] + H+ [cytosol] + Phosphate [cytosol] + Spermidine [cytosol]
   Rhea 30000, 29999; MetaNetX MNXR104494

61. Spermidine transport in via proton symport
   H+ [periplasm] + Spermidine [periplasm] → H+ [cytosol] + Spermidine [cytosol]
   MetaNetX MNXR104496

62. Copper (Cu+2) transport via diffusion (extracellular to periplasm)
   Copper [extracellular space] ⇌ Copper [periplasm]
   Rhea 28705, 28706; MetaNetX MNXR96951

63. Copper transport via ABC system (periplasm), EC 3.6.3.4
   ATP [cytosol] + Copper [periplasm] + H2O [cytosol] → ADP [cytosol] + Copper [cytosol] + H+ [cytosol] + Phosphate [cytosol]
   Genes: slr1950
   Rhea 10377, 10378; MetaNetX MNXR96952

64. Copper (Cu+2) ABC transporter (periplasm), EC 3.6.3.4
   ATP [cytosol] + Copper [cytosol] + H2O [cytosol] → ADP [cytosol] + Copper [thylakoid] + H+ [cytosol] + Phosphate [cytosol]
   Genes: sll1920
   Rhea 10376, 10377; MetaNetX MNXR96950

65. Ammonia ireversible transport (periplasm)
   H+ [periplasm] + Ammonium [periplasm] → H+ [cytosol] + Ammonium [cytosol]
   Genes: amt1 or amt3 or amt2
   MetaNetX MNXR101953

66. Zinc (Zn+2) transport via diffusion (extracellular to periplasm)
   Zinc [extracellular space] ⇌ Zinc [periplasm]
   Rhea 29353, 29351; MetaNetX MNXR105280

67. Zinc (Zn+2) transport via ABC system (periplasm), EC 3.6.3.5
   ATP [cytosol] + H2O [cytosol] + Zinc [periplasm] → ADP [cytosol] + H+ [cytosol] + Phosphate [cytosol] + Zinc [cytosol]
   Genes: zntC and slr2045 and slr2044
   Rhea 29796, 29798; MetaNetX MNXR105281

68. Zinc (Zn+2) ABC transporter, efflux (periplasm), EC 3.6.3.5
   ATP [cytosol] + H2O [cytosol] + Zinc [cytosol] → ADP [cytosol] + H+ [cytosol] + Phosphate [cytosol] + Zinc [periplasm]
   Genes: slr0798
   Rhea 20622, 20624; MetaNetX MNXR105277

69. Cobalt (Co+2) transport via diffusion (extracellular to periplasm)
   Co2+ [extracellular space] ⇌ Co2+ [periplasm]
   Rhea 28579, 28580; MetaNetX MNXR96821

70. Cobalt II transport via ABC system periplasm I
   ATP [cytosol] + Co2+ [periplasm] + H2O [cytosol] → ADP [cytosol] + Co2+ [cytosol] + H+ [cytosol] + Phosphate [cytosol]
   Genes: cbiM and sll0384 and sll0385
   Rhea 32779, 32780; MetaNetX MNXR96862

71. Cobalt (Co+2) ABC transporter (periplasm)
   ATP [cytosol] + Co2+ [cytosol] + H2O [cytosol] → ADP [cytosol] + Co2+ [periplasm] + H+ [cytosol] + Phosphate [cytosol]
   Genes: slr0797
   Rhea 32782, 32779; MetaNetX MNXR96819

72. Nickel transport via diffusion (extracellular to periplasm)
   Nickel [extracellular space] ⇌ Nickel [periplasm]
   Rhea 29833, 29831; MetaNetX MNXR101958

73. Nickel transport via ABC system (uptake, periplasm), EC 3.6.3.24
   ATP [cytosol] + H2O [cytosol] + Nickel [periplasm] → ADP [cytosol] + H+ [cytosol] + Nickel [cytosol] + Phosphate [cytosol]
   Genes: cbiM and sll0384 and sll0385
   Rhea 15557, 15558; MetaNetX MNXR101959

74. Calcium (Ca+2) transport via diffusion (extracellular to periplasm), EC 3.6.3.8
   Calcium [extracellular space] ⇌ Calcium [periplasm]
   Rhea 29671, 29674; MetaNetX MNXR96436

75. Calcium transport via ABC system (periplasm), EC 3.6.3.8
   ATP [cytosol] + Calcium [periplasm] + H2O [cytosol] → ADP [cytosol] + Calcium [cytosol] + H+ [cytosol] + Phosphate [cytosol]
   Genes: pma1
   Rhea 18107, 18106; MetaNetX MNXR96434

76. Calcium (Ca+2) transport out via proton antiport (periplasm)
   Calcium [cytosol] + H+ [periplasm] → Calcium [periplasm] + H+ [cytosol]
   Genes: slr1336
   MetaNetX MNXR96437

77. Acetate transport via diffusion (extracellular to periplasm)
   Acetate [extracellular space] ⇌ Acetate [periplasm]
   Rhea 27817, 27814; MetaNetX MNXR95431

78. Acetate reversible transport via proton symport (periplasm)
   Acetate [periplasm] + H+ [periplasm] ⇌ Acetate [cytosol] + H+ [cytosol]
   MetaNetX MNXR95429

79. Photon transport ext
   Light [extracellular space] ⇌ Light [periplasm]
   MetaNetX MNXR102640

80. Photon transport pp
   Light [periplasm] ⇌ Light [cytosol]
   MetaNetX MNXR102640

81. Cyanate transport via diffusion (extracellular to periplasm)
   Cyanate [extracellular space] ⇌ Cyanate [periplasm]
   MetaNetX MNXR96963

82. Cyanate transport via proton symport (periplasm)
   Cyanate [periplasm] + H+ [periplasm] → Cyanate [cytosol] + H+ [cytosol]
   Rhea 29233, 29232; MetaNetX MNXR96962

83. Citrate transport via diffusion (extracellular to periplasm)
   Citrate [extracellular space] ⇌ Citrate [periplasm]
   Rhea 33184, 33186; MetaNetX MNXR96756

84. Citrate proton symport periplasm
   Citrate [periplasm] + H+ [periplasm] ⇌ Citrate [cytosol] + H+ [cytosol]
   Rhea 32126, 32123; MetaNetX MNXR96746

85. Hydrogen transport via diffusion (extracellular to periplasm)
   Hydrogen [extracellular space] ⇌ Hydrogen [periplasm]
   MetaNetX MNXR100495

86. Hydrogen transport diffusion (periplasm)
   Hydrogen [periplasm] ⇌ Hydrogen [cytosol]
   MetaNetX MNXR100495

87. Malate transport via diffusion (extracellular to periplasm)
   L-Malate [extracellular space] ⇌ L-Malate [periplasm]
   MetaNetX MNXR101367

88. Malate transport via diffusion (periplasm to cytosol)
   H+ [periplasm] + L-Malate [periplasm] ⇌ H+ [cytosol] + L-Malate [cytosol]
   MetaNetX MNXR101372

89. Alpha-ketoglutarate transport via diffusion (extracellular to periplasm)
   2-Oxoglutarate [extracellular space] ⇌ 2-Oxoglutarate [periplasm]
   MetaNetX MNXR95663

90. 2-oxoglutarate reversible transport via symport (periplasm)
   2-Oxoglutarate [periplasm] + H+ [periplasm] ⇌ 2-Oxoglutarate [cytosol] + H+ [cytosol]
   Rhea 29011, 29013; MetaNetX MNXR95661

91. Succinate transport via diffusion (extracellular to periplasm)
   Succinate [extracellular space] ⇌ Succinate [periplasm]
   MetaNetX MNXR104619

92. Succinate transport via diffusion (periplasm to cytosol)
   H+ [periplasm] + Succinate [periplasm] ⇌ H+ [cytosol] + Succinate [cytosol]
   MetaNetX MNXR104622

93. Pyruvate transport via diffusion (extracellular to periplasm)
   Pyruvate [extracellular space] ⇌ Pyruvate [periplasm]
   MetaNetX MNXR103384

94. Pyruvate reversible transport via proton symport (periplasm)
   H+ [periplasm] + Pyruvate [periplasm] ⇌ H+ [cytosol] + Pyruvate [cytosol]
   MetaNetX MNXR103385

95. Fumarate transport via diffusion (extracellular to periplasm)
   Fumarate [extracellular space] ⇌ Fumarate [periplasm]
   MetaNetX MNXR99715

96. Fumarate transport via diffusion (periplasm to cytosol)
   Fumarate [periplasm] + H+ [periplasm] ⇌ Fumarate [cytosol] + H+ [cytosol]
   MetaNetX MNXR99713

97. Proton transport via diffusion (extracellular to periplasm)
   H+ [extracellular space] ⇌ H+ [periplasm]
   Rhea 34980, 34981; MetaNetX MNXR100765

98. Co transport via diffusion (extracellular to periplasm)
   Carbon monoxide [extracellular space] ⇌ Carbon monoxide [periplasm]
   MetaNetX MNXR96863

99. Co transport via diffusion (periplasm to cytosol)
   Carbon monoxide [periplasm] ⇌ Carbon monoxide [cytosol]
   MetaNetX MNXR96863

100. Glucosylglycerol transport via diffusion (extracellular to periplasm)
   2-(beta-D-Glucosyl)-sn-glycerol [extracellular space] ⇌ 2-(beta-D-Glucosyl)-sn-glycerol [periplasm]
   MetaNetX MNXR100179

101. Glucosylglycerol ABC transporter (periplasm)
   ATP [cytosol] + 2-(beta-D-Glucosyl)-sn-glycerol [periplasm] + H2O [cytosol] → ADP [cytosol] + 2-(beta-D-Glucosyl)-sn-glycerol [cytosol] + H+ [cytosol] + Phosphate [cytosol]
   Genes: ggtA and slr0529 and slr0530 and slr0531
   MetaNetX MNXR100178

102. Sucrose transport transport via diffusion (extracellular to periplasm)
   Sucrose [extracellular space] ⇌ Sucrose [periplasm]
   MetaNetX MNXR104641

103. Sucrose ABC transporter (periplasm)
   ATP [cytosol] + H2O [cytosol] + Sucrose [periplasm] → ADP [cytosol] + H+ [cytosol] + Phosphate [cytosol] + Sucrose [cytosol]
   Genes: ggtA and slr0529 and slr0530 and slr0531
   MetaNetX MNXR104639

104. Sodium transport out via proton antiport (cytoplasm to periplasm)
   H+ [periplasm] + Sodium [cytosol] ⇌ H+ [cytosol] + Sodium [periplasm]
   Genes: slr1727 or sll0273 or slr1595 or sll0689 or napA or sll0556
   Rhea 29422, 29420; MetaNetX MNXR101803

105. H2O transport via diffusion (periplasm)
   H2O [periplasm] ⇌ H2O [cytosol]
   Genes: apqZ
   Rhea 29668, 29669; MetaNetX MNXR98641

106. H2O transport via diffusion (tilacoid)
   H2O [thylakoid] ⇌ H2O [cytosol]
   Genes: apqZ
   Rhea 29668, 29669; MetaNetX MNXR98641

107. Active co2 transporter facilitator (tilacoide)
   CO2 [periplasm] + H2O [cytosol] + 3 H+ [cytosol] + NADPH [cytosol] + Plastoquinone [thylakoid] → 3 H+ [thylakoid] + Bicarbonate [cytosol] + NADP+ [cytosol] + Plastoquinol [thylakoid]
   Genes: ndhA and ndhB and ndhC and ndhE and ndhG and ndhH and ndhI and ndhJ and (ndhK or sll8031) and slr1623 and sll1262 and sll1220 and hoxF and hoxU and ndhD3 and ndhF and sll1734 and sll1735
   MetaNetX MNXR101924

108. Active co2 transporter facilitator (periplasm)
   CO2 [periplasm] + H2O [cytosol] + 3 H+ [cytosol] + NADPH [cytosol] + Plastoquinone [periplasm] → 3 H+ [periplasm] + Bicarbonate [cytosol] + NADP+ [cytosol] + Plastoquinol [periplasm]
   Genes: ndhA and ndhB and ndhC and ndhE and ndhG and ndhH and ndhI and ndhJ and (ndhK or sll8031) and slr1623 and sll1262 and sll1220 and hoxF and hoxU and ndhD and ndhF and slr1302
   MetaNetX MNXR101925

109. Phosphate transport via ABC system (uptake, periplasm), EC 3.6.3.27
   ATP [cytosol] + H2O [cytosol] + Phosphate [periplasm] → ADP [cytosol] + H+ [cytosol] + 2 Phosphate [cytosol]
   Genes: (sphX or pstS or pstS) and (pstC or pstC) and (pstA or pstA) and (pstB or pstB or pstB)
   Rhea 24441, 24442; MetaNetX MNXR102870

Genes: slr1512, sll0834, glcP, gltS, sll1102, sll1103, glnH, natB, sll0146, livH, natA, livF, slr1735, glnH_glnP, cmpA, cmpB, nrtC, nrtD, sll0493, ntpJ, slr1508, amiC, slr1201, livG, braG_or_livF, slr1950, nrtA, sll1920, amt1, amt3, amt2, sbpA, cysT, cysW, cysA, slr0798, slr0797, slr1336, modA, sll0739, sll1392, sufA, hitB, sll1878, slr0513, slr1727, sll0273, slr1595, sll0689, napA, sll0556, mntA, mntB, mntC, apqZ, mgtC, mgtE, zntC, slr2045, slr2044, cbiM, sll0384, sll0385, pma1, ndhA, ndhB, ndhC, ndhE, ndhG, ndhH, ndhI, ndhJ, ndhK, sll8031, slr1623, sll1262, sll1220, hoxF, hoxU, ndhD3, ndhF, sll1734, sll1735, ggtA, slr0529, slr0530, slr0531, ndhD, slr1302, sphX, pstS, pstC, pstA, pstB